Desipramine
Lithobates pipiens, Comparative Toxicogenomics Database, MeSH D003891

Effects on cell and tissue processes:
- Desipramine promotes the reaction [Dopamine results in increased membrane hyperpolarization], in Ganglia, Sympathetic, Neurons (PMID 6086877)
- Desipramine promotes the reaction [Epinephrine results in increased membrane hyperpolarization], in Ganglia, Sympathetic, Neurons (PMID 6086877)
